Complex: dnaB helicase complex
Organism: Escherichia coli K-12
Complex Portal accession: CPX-1946
Also called: DnaB6; Replicative DNA helicase DnaB complex; DnaB; DnaB complex
Assembly: Homohexamer

Homohexameric helicase which participates in initiation and elongation during DNA replication, using the energy of ATP hydrolysis to translocate down the lagging-strand template, splitting two strands apart in advance of the leading-strand replicase, Pol III (CPX-1925). Exhibits DNA-dependent ATPase activity and contains distinct active sites for ATP binding, DNA binding, and interaction with dnaA, dnaC, dnaG (primase), and other prepriming proteins. Two DnaB helicase hexamers are recruited and loaded onto each of the separated single-stranded (ss)DNA strands and unwind DNA bi-directionally away from the replication fork by translocating along and encircling the ssDNA.

Properties: Homohexamer. MW=300kD approx. by molecular sieving. Interacts with domain IV of the tau subunit of the clamp loader complex. Its N-terminal domain (NTD) interacts with the helicase binding domain (HBD) of the DnaG Primase.

Gene Ontology: DNA helicase activity (GO:0003678); single-stranded DNA binding (GO:0003697); ATPase activity (GO:0016887); ATP binding (GO:0005524); DNA helicase complex (GO:0033202); DNA replication (GO:0006260)

Components:
- dnaB (Replicative DNA helicase DnaB, UniProt P0ACB0), 6 copies

EC: 3.6.4.12
Rhea reactions: RHEA:13065
EMDB maps: EMD-2321
Evidence: physical interaction evidence used in manual assertion (ECO:0000353); intact:EBI-6420854
References: PMID 21675919